MNXR204301: reaction in the MetaNetX namespace

Reaction: alpha-D-galactose + Ganglioside GA2 (d18:1/12:0) = Ganglioside GA1 (d18:1/12:0) + H2O
Mass and charge balanced.
Compounds:
- alpha-D-galactose (MNXM1364486; chebi:28061), C6H12O6, charge 0, SMILES OC[C@H]1O[C@H](O)[C@H](O)[C@@H](O)[C@H]1O
- Ganglioside GA2 (d18:1/12:0) (MNXM1371861; chebi:192101), C50H92N2O18, charge 0, SMILES CCCCCCCCCCCCC/C=C/[C@@H](O)[C@H](CO[C@@H]1O[C@H](CO)[C@@H](O[C@@H]2O[C@H](CO)[C@H](O[C@@H]3O[C@H](CO)[C@H](O)[C@H](O)[C@H]3NC(C)=O)[C@H](O)[C@H]2O)[C@H](O)C1O)NC(=O)CCCCCCCCCCC
- Ganglioside GA1 (d18:1/12:0) (MNXM1371859; hmdb:HMDB0004900), C56H102N2O23, charge 0, SMILES CCCCCCCCCCCCC/C=C/[C@@H](O)[C@H](CO[C@@H]1O[C@H](CO)[C@@H](O[C@@H]2O[C@H](CO)[C@H](O[C@@H]3O[C@H](CO)[C@H](O)[C@H](O[C@@H]4O[C@H](CO)[C@H](O)[C@H](O)[C@H]4O)[C@H]3NC(C)=O)[C@H](O)[C@H]2O)[C@H](O)C1O)NC(=O)CCCCCCCCCCC
- H2O (WATER; mnx:WATER), H2O, charge 0, SMILES [H]O[H]

The same reaction in each source database:
- VMH BGAL2l: Water + gibberellin A1(1-) => D-Galactose + GA2
- VMH HMR_0819: Water + gibberellin A1(1-) => D-Galactose + GA2
